MNXR158827: HMR 6408

Reaction: PMF [side 1] + (R)-dihydrolipoamide [side 1] = PMF [side 2] + (R)-dihydrolipoamide [side 2]
Mass and charge balanced. Transport between compartments.

The same reaction in each source database:
- BiGG HMR_6408 (HMR 6408): Dihydrolipoamide C8H17NOS2 [mitochondrion] + H+ [mitochondrion] = H+ [cytosol] + Dihydrolipoamide C8H17NOS2 [cytosol]
- VMH HMR_6408: h [cytosol] + dihydrolipoamide [cytosol] => h [mitochondrion] + dihydrolipoamide [mitochondrion]
